# 3-Methoxy-19-nor-17alpha-pregna-1,3,5(10),20-tetraen-17-ol
KEGG compound C15388
Also called: 17-Vinylestradiol 3-methyl ether

Properties:
  Formula: C21H28O2
  Exact mass: 312.2089
  Mol weight: 312.4458

Cross-references:
  PubChem: 17396385
  ChEBI: 79889
  NIKKAJI: J111.455G
